Reaction: Photon (560nm-580nm) [side 1] = Photon (560nm-580nm) [side 2]
Mass and charge balanced. Transport between compartments.

The same reaction in each source database:
- BiGG: Photon (560nm-580nm) [model boundary] = Photon (560nm-580nm) [extracellular]

Names: Modeling: exchange reaction, photon absorption (560nm-580nm)

Source identifiers: BiGG EX_photon570_e
MetaNetX MNXR157043
